MNXR162797: SUCROSE-PHOSPHORYLASE-RXN

Reaction: sucrose (MNXM1104180) + phosphate (MNXM9) = beta-D-fructose (MNXM1364098) + D-glucopyranose 1-phosphate (MNXM1364212)
Mass and charge balanced.
Compounds:
- sucrose (MNXM1104180; chebi:17992), C12H22O11, charge 0, SMILES OC[C@H]1O[C@@](CO)(O[C@H]2O[C@H](CO)[C@@H](O)[C@H](O)[C@H]2O)[C@@H](O)[C@@H]1O
- phosphate (MNXM9; chebi:43474), HO4P, charge -2, SMILES [H]OP(=O)([O-])[O-]
- beta-D-fructose (MNXM1364098; chebi:28645), C6H12O6, charge 0, SMILES OC[C@H]1O[C@](O)(CO)[C@@H](O)[C@@H]1O
- D-glucopyranose 1-phosphate (MNXM1364212; chebi:57629), C6H11O9P, charge -2, SMILES O=P([O-])([O-])OC1O[C@H](CO)[C@@H](O)[C@H](O)[C@H]1O

The same reaction in each source database:
- BiGG SUCP (SUCROSE-PHOSPHORYLASE-RXN): D-Fructose + D-Glucose 1-phosphate = Phosphate + Sucrose C12H22O11
- VMH GLCTR4r: hydrogenphosphate + Sucrose => D-Glucose 1-phosphate + D-Fructose
